NR1H3 (Homo sapiens): relations recorded in PhosphoSitePlus

NR1H3 has its phosphorylation controlled by CSNK2A1 [PMID 16904112, 18250151, 25825525].